nonylphenol
Ictalurus punctatus, Comparative Toxicogenomics Database, MeSH C025256

Nonylphenol binds to protein:
- ESR1 (PMID 9439733)

Nonylphenol results in increased expression of protein:
- ESR1 (PMID 9439733)

Interactions in context:
- nonylphenol inhibits the reaction [Estradiol binds to ESR1 protein] (PMID 9439733)
